Organism: Homo sapiens
Type: enzyme
EC: 5.3.99.3, 1.11.1.-, 2.5.1.18
Location: Membrane; Multi-pass membrane protein (Potential)
General function: Involved in prostaglandin-E synthase activity
Specific function: Catalyzes the oxidoreduction of prostaglandin endoperoxide H2 (PGH2) to prostaglandin E2 (PGE2).
Domains: MAPEG (PF01124)

## Reactions
(5Z,13E)-(15S)-9-alpha,11-alpha-epidioxy-15-hydroxyprosta-5,13-dienoate = (5Z,13E)-(15S)-11-alpha,15-dihydroxy-9-oxoprosta-5,13-dienoate (experimental data)
Prostaglandin H2 = Prostaglandin E2 (experimental data; R02265)

## Associated metabolites
Glutathione; Prostaglandin E2; Prostaglandin H2; 1-Chloro-2,4-dinitrobenzene

## Pathways
Acetaminophen  Action Pathway (SMP00710); Acetylsalicylic Acid Action Pathway (SMP00083); Antipyrine Action Pathway (SMP00692); Antrafenine Action Pathway (SMP00693); Arachidonic Acid Metabolism (SMP00075); Arachidonic acid metabolism (map00590); Bromfenac Action Pathway (SMP00102); Carprofen Action Pathway (SMP00694); Celecoxib Action Pathway (SMP00096); Diclofenac Action Pathway (SMP00093); Diflunisal Action Pathway (SMP00289); Etodolac Action Pathway (SMP00084); Etoricoxib Action Pathway (SMP00695); Fenoprofen Action Pathway (SMP00696); Flurbiprofen Action Pathway (SMP00697); Ibuprofen Action Pathway (SMP00086); Indomethacin Action Pathway (SMP00104); Ketoprofen Action Pathway (SMP00085); Ketorolac Action Pathway (SMP00098); Leukotriene C4 Synthesis Deficiency (SMP00353); Lornoxicam Action Pathway (SMP00700); Lumiracoxib Action Pathway (SMP00699); Magnesium salicylate Action Pathway (SMP00698); Mefenamic Acid Action Pathway (SMP00109); Meloxicam Action Pathway (SMP00106); Nabumetone Action Pathway (SMP00114); Naproxen Action Pathway (SMP00120); Nepafenac Action Pathway (SMP00702); Oxaprozin Action Pathway (SMP00113); Phenylbutazone Action Pathway (SMP00701); Piroxicam Action Pathway (SMP00077); Rofecoxib Action Pathway (SMP00087); Salicylate-sodium Action Pathway (SMP00708); Salicylic Acid Action Pathway (SMP00709); Salsalate Action Pathway (SMP00707); Sulindac Action Pathway (SMP00094); Suprofen Action Pathway (SMP00101); Tenoxicam Action Pathway (SMP00706); Tiaprofenic Acid Action Pathway (SMP00705); Tolmetin Action Pathway (SMP00704); Trisalicylate-choline Action Pathway (SMP00703); Valdecoxib Action Pathway (SMP00116)

## Gene Ontology
Biological process: negative regulation of cell proliferation; signal transduction; prostaglandin biosynthetic process
Cellular component: integral to membrane; cytoplasm; nuclear envelope lumen
Molecular function: glutathione binding; prostaglandin-E synthase activity

## References
PMID 15489334, PMID 9305847, PMID 10377395, PMID 10760517, PMID 12460774, PMID 12672824

Protein: Prostaglandin E synthase (gene PTGES, UniProt O14684, HMDBP00079, locus 9q34.3); also called MGST1-L1, Microsomal glutathione S-transferase 1-like 1, p53-induced gene 12 protein, Microsomal prostaglandin E synthase 1, MPGES-1